Schematic diagram representing the essential role of Epac/PI3K/Akt for A2B receptor-mediated antifibrotic effects
Stimulation of Adenosine A2B Receptor Inhibits Endothelin-1-Induced Cardiac Fibroblast Proliferation and α-Smooth Muscle Actin Synthesis Through the cAMP/Epac/PI3K/Akt-Signaling Pathway. Sarawuth Phosri, et al. Front Pharmacol. 2017;8:428. PMC5492828, F7

Schematic diagram representing the essential role of Epac/PI3K/Akt for A2B receptor-mediated antifibrotic effects. In cardiac fibroblast, agonist binding to the A2B receptor leads to G protein coupling and activation of AC through Gαs proteins increases the cAMP levels. cAMP directly binds to and activates Epac and subsequently stimulates Epac/PI3K/Akt signaling, which in turn inhibits cell proliferation and α-SMA production induced by ET-1. Therefore, stimulation of A2B receptor elicits the antifibrotic effects in the heart.
